excavatolide B
Homo sapiens, Comparative Toxicogenomics Database, MeSH C574336

Excavatolide B results in decreased expression of protein:
- ADGRD2, ALDH18A1, AMIGO2, CASP3, CENPQ, COL4A3, CRYL1, DPY19L2P1, FBXL19, HP1BP3, HSF2BP, ITGB4, KSR1, MGAT4C, MSI1, RTN1, PCDH17, PLXND1, RUFY1, RUVBL2, SLC11A2, TGFA (PMID 26790859)

Excavatolide B results in increased expression of protein:
- GSTZ1, PPARG, PTEN, RYR1, TNXB, ZNF473 (PMID 26790859)

Excavatolide B results in decreased phosphorylation of protein:
- AKT1 (PMID 26790859)

Excavatolide B results in decreased activity of protein:
- CAT (PMID 26790859)

Excavatolide B results in increased cleavage of protein:
- PARP1 (PMID 26790859)

Effects on cell and tissue processes:
- excavatolide B results in decreased cell population proliferation, in Lung, Cell Line, Tumor (PMID 26790859)
- excavatolide B results in decreased glutathione biosynthetic process, in Lung, Cell Line, Tumor (PMID 26790859)
- excavatolide B results in decreased glutathione peroxidase activity, in Lung, Cell Line, Tumor (PMID 26790859)
- excavatolide B results in decreased glutathione transferase activity, in Lung, Cell Line, Tumor (PMID 26790859)
- excavatolide B results in increased negative regulation of mitotic cell cycle, in Lung, Cell Line, Tumor (PMID 26790859)
- excavatolide B results in increased reactive nitrogen species metabolic process, in Lung, Cell Line, Tumor (PMID 26790859)
- excavatolide B results in increased reactive oxygen species biosynthetic process, in Lung, Cell Line, Tumor (PMID 26790859)
- excavatolide B results in decreased superoxide dismutase activity, in Lung, Cell Line, Tumor (PMID 26790859)
